Regulon: lexA regulon
Species: Escherichia coli str. K-12 substr. MG1655
Database: Abasy Atlas
Regulator gene: b4043, DNA-binding transcriptional repressor LexA

Repressed targets (61):
- uvrD (b3813), DNA helicase II: strong evidence
- recD (b2819), RecD: strong evidence
- insK (b3558), IS150 conserved protein InsB: strong evidence
- uvrY (b1914), UvrY transcriptional regulator: strong evidence
- dinJ (b0226), DinJ antitoxin of YafQ-DinJ toxin-antitoxin system and DNA-binding transcriptional repressor: strong evidence
- ybiB (b0800), predicted transferase/phosphorylase: strong evidence
- rpsU (b3065), 30S ribosomal subunit protein S21: strong evidence
- lexA (b4043), LexA: strong evidence
- murF (b0086), D-alanyl-D-alanine-adding enzyme: strong evidence
- ruvA (b1861), branch migration of Holliday structures; repair: strong evidence
- ruvB (b1860), branch migration of Holliday structures; repair helicase: strong evidence
- uvrC (b1913), excinuclease ABC, subunit C; repair of UV damage to DNA: strong evidence
- uvrB (b0779), DNA repair; excision nuclease subunit B: strong evidence
- uvrA (b4058), excision nuclease subunit A: strong evidence
- ptrA (b2821), protease III: strong evidence
- dinG (b0799), ATP-dependent helicase: strong evidence
- dinF (b4044), DinF MATE Transporter: strong evidence
- dinD (b3645), DNA-damage-inducible protein: strong evidence
- dinB (b0231), DNA polymerase IV (Y-family DNA polymerase; translesion DNA synthesis): strong evidence
- mraY (b0087), phospho-N-acetylmuramoyl-pentapeptide transferase: strong evidence
- ftsL (b0083), essential cell division protein FtsL: strong evidence
- murC (b0091), UDP-N-acetylmuramate-alanine ligase: strong evidence
- murD (b0088), UDP-N-acetylmuramoyl-L-alanine:D-glutamate ligase: strong evidence
- murE (b0085), UDP-N-acetylmuramoylalanyl-D-glutamate 2,6-diaminopimelate ligase: strong evidence
- dinI (b1061), DNA damage-inducible protein I: strong evidence
- murG (b0090), N-acetylglucosaminyl transferase: strong evidence
- polB (b0060), DNA polymerase II: strong evidence
- dinQ (b4613), toxic inner membrane peptide DinQ: strong evidence
- sulA (b0958), SOS cell division inhibitor: strong evidence
- ftsZ (b0095), essential cell division protein FtsZ: strong evidence
- tisB (b4618), toxic peptide TisB: strong evidence
- yehF, PF05406 family protein YehF: strong evidence
- ftsQ (b0093), essential cell division protein FtsQ: strong evidence
- hokE (b4415), HokE: strong evidence
- cho (b1741), endonuclease of nucleotide excision repair: strong evidence
- sbmC (b2009), DNA gyrase inhibitor: strong evidence
- rpoD (b3067), RNA polymerase, sigma 70 (sigma D) factor: strong evidence
- phr (b0708), deoxyribodipyrimidine photolyase (photoreactivation): strong evidence
- ddlB (b0092), D-alanine-D-alanine ligase B: strong evidence
- yebG (b1848), conserved protein regulated by LexA: strong evidence
- ydjM (b1728), predicted inner membrane protein regulated by LexA: strong evidence
- ssb (b4059), ssDNA-binding protein: strong evidence
- dnaG (b3066), DNA primase: strong evidence
- yafN (b0232), antitoxin of the YafO-YafN toxin-antitoxin system: strong evidence
- yafO (b0233), ribosome-dependent mRNA interferase, toxin of the YafO-YafN toxin-antitoxin system: strong evidence
- recN (b2616), protein used in recombination and DNA repair: strong evidence
- ftsA (b0094), essential cell division protein FtsA: strong evidence
- symE (b4347), toxin-like protein of the SOS response: strong evidence
- recB (b2820), RecB: strong evidence
- umuD (b1183), SOS mutagenesis; error-prone repair; processed to UmuD'; forms complex with UmuC: strong evidence
- recA (b2699), DNA strand exchange and recombination protein with protease and nuclease activity: strong evidence
- ftsK (b0890), essential cell division protein FtsK: strong evidence
- umuC (b1184), SOS mutagenesis and repair: strong evidence
- yafQ (b0225), toxin of the YafQ-DinJ toxin-antitoxin system: strong evidence
- ftsW (b0089), essential cell division protein FtsW; lipid II flippase: strong evidence
- recX (b2698), regulatory protein RecX; inhibitor of RecA: strong evidence
- ybfE (b0685), LexA-regulated protein: strong evidence
- lpxC (b0096), UDP-3-O-acyl-N-acetylglucosamine deacetylase: strong evidence
- recQ (b3822), ATP-dependent DNA helicase: strong evidence
- yafP (b0234), predicted acyltransferase with acyl-CoA N-acyltransferase domain: strong evidence
- ftsI (b0084), essential cell division protein FtsI; penicillin-binding protein 3: strong evidence
